Pathway: riboflavin biosynthesis
Organism: Agathobacter rectalis (strain ATCC 33656 / DSM 3377 / JCM 17463 / KCTC 5835 / VPI 0990) (Eubacterium rectale)

Class: Cofactor biosynthesis

Sub-pathway: riboflavin from 2-hydroxy-3-oxobutyl phosphate and 5-amino-6-(D-ribitylamino)uracil
Step 1 of 2: 6,7-dimethyl-8-ribityllumazine synthase, gene ribH (EUBREC_3129), UniProt C4Z8N0, EC 2.5.1.78
  (2S)-2-hydroxy-3-oxobutyl phosphate + 5-amino-6-(D-ribitylamino)uracil = 6,7-dimethyl-8-(1-D-ribityl)lumazine + phosphate + 2 H2O + H(+) [RHEA:26152]
  Evidence for the pathway: by sequence model
